Type: protein
Organism: Homo sapiens

Curated causal relations that act on it:
1. TFEB (Transcription factor EB) increases the expression of [this protein] by transcriptional regulation (indirect).
  Evidence (PMID 33176151): Genes responsive to high, sustained levels of nuclear TFEB induced by Torin treatment included CTSF, NPC2, [this protein], and BLOC1S2, which function in lysosomal degradation, transport, and biogenesis; NDUFS4, NDUFA13, NDUFA8, NDUFA1, NDUFB10, and NDUFAF2, subunits of mitochondrial NADH dehydrogenase; PPARG and PPARGC1A, a nuclear receptor and co-factor regulating lipid metabolism; and BHLHE40 and BHLHE41, two transcriptional repressors (Figures 4B and 4D; Table S4).

Regulated entity: BLOC1S3
Identifier: Q6QNY0
Protein name: Biogenesis of lysosome-related organelles complex 1 subunit 3